Pathway figure: Potential Fatty Acid Metabolism-Related Gene Signature for Prognosis in Clear Cell Renal Cell Carcinoma
Paper: A Potential Fatty Acid Metabolism-Related Gene Signature for Prognosis in Clear Cell Renal Cell Carcinoma. He Zhang, et al. Cancers (Basel). 2022 Oct;14(19):4943. PMC9564311, F5
Text mining of the figure suggests these Homo sapiens genes: ACAA2, ACADL, CPT2, ALDH3A2, HPGD, ENO2, ENO3, CPOX

Caption: Diagram of the underlying FAM mechanisms for ccRCC. FAM: Fatty acid metabolism; ccRCC: Clear Cell Renal Cell Carcinoma. The blue arrow represents the decrease of fatty acid synthesis, and the red arrow represents the increase in fatty acid synthesis. The black arrow represents the pathway of fatty acid synthesis and decomposition.
